Pathway figure: Conceptual framework for a potential imaging‐based risk stratification approach in patients with indeterminate testicular lesions
Paper: Contrast‐enhanced ultrasonography vs MRI for indeterminate testicular lesions: a systematic review and meta‐analysis. Muhammed Arif Ibis, et al. BJU Int. 2026 Mar 24;138(1). PMC13244589, F3

Caption: Conceptual framework for a potential imaging‐based risk stratification approach in patients with indeterminate testicular lesions. This schematic illustrates a hypothesis‐generating, non‐prescriptive imaging pathway derived from pooled diagnostic performance estimates, intended to support clinical reasoning rather than define a validated diagnostic algorithm
